CSNK2B: innate immunity interactions
Curated in InnateDB. Organism: Homo sapiens.

- BMI1 interacts with CSNK2B (physical association). coimmunoprecipitation, epithelial cell, prostate gland, PMID 24457600; affinity chromatography technology, PMID 24457600
- CACNA1A interacts with CSNK2B (physical association). affinity chromatography technology, PMID 21078624; pull down, epithelial cell, embryonic kidney cell line, PMID 21078624
- CSNK2B interacts with IRF1 (physical association). chromatin immunoprecipitation assays, epithelial cell, cervical cancer cell line, PMID 15893730; cross-linking study, PMID 15893730
- CSNK2B interacts with LYN (physical association). two hybrid, PMID 14667819
- CSNK2B interacts with PRKCZ (physical association). anti bait coimmunoprecipitation, monocyte, histiocytic lymphoma cell, PMID 10764587; affinity chromatography technology, PMID 10764587
- CSNK2B interacts with TAF7 (physical association; TAF7 dna). chromatin immunoprecipitation assays, epithelial cell, cervical cancer cell line, PMID 15893730; cross-linking study, PMID 15893730
- CSNK2B physically interacts with Ksr1 (physical interaction). pull down, embryonic kidney cell line, PMID 17174095
- CSNK2B physically interacts with PRKCZ (physical interaction). coimmunoprecipitation, monocyte, histiocytic lymphoma cell, PMID 10764587
- Complex of 3 interactors (phosphorylation; CSNK2B as enzyme, NFKBIA as enzyme target). in-gel kinase assay, monocyte, histiocytic lymphoma cell, PMID 10764587
- MECOM interacts with CSNK2B (physical association). anti bait coimmunoprecipitation, epithelial cell, ovary adenocarcinoma cell line, PMID 23858473
- PHF11 interacts with CSNK2B (physical association). two hybrid array, PMID 21988832
- Phosphorylation of NFKBIA by CSNK2B (phosphorylation; CSNK2B as enzyme, NFKBIA as enzyme target). in-gel kinase assay, PMID 10764587
- Phosphorylation of CSNK2B by PRKCZ (phosphorylation; CSNK2B as enzyme target, PRKCZ as enzyme). in-gel kinase assay, epithelial cell, cervical cancer cell line, PMID 10764587
- RNF2 interacts with CSNK2B (physical association). affinity chromatography technology, PMID 22325352; anti bait coimmunoprecipitation, epithelial cell, prostate gland, PMID 24457600; affinity chromatography technology, PMID 24457600
- SUZ12 interacts with CSNK2B (physical association). anti bait coimmunoprecipitation, epithelial cell, prostate gland, PMID 24457600; affinity chromatography technology, PMID 24457600